GCLM (glutamate-cysteine ligase, modifier subunit)
Signalling relations curated in SPIKE. Organism: Homo sapiens.

- Upstream: NFE2L2 regulates (effect not stated) GCLM by transcription regulation [Erickson 2002, PMID 12070177]
- Upstream: NFE2L2 activates (+) GCLM by transcription regulation [Jyrkk?nen 2008, PMID 18535259] [So 2006, PMID 16485034]
- Interacts with: MCC (Y2H) [PMID 17145710]; ZNG1A (Y2H) [PMID 17145710]; PHLDA3 (Y2H) [PMID 17145710, 17353931]; FTSJ1 (Y2H) [PMID 17145710, 17353931]; ARF6 (Y2H) [PMID 17145710]; TNFRSF14 (Y2H) [PMID 17145710, 17353931]